Polypeptide chain elongation in Thermodesulfovibrio yellowstonii (strain ATCC 51303 / DSM 11347 / YP87)

Class: Protein biosynthesis

Member: Elongation factor P, gene efp (THEYE_A0400), UniProt B5YJ32
  Location: Cytoplasm
  Function: Involved in peptide bond synthesis. Stimulates efficient translation and peptide-bond synthesis on native or reconstituted 70S ribosomes in vitro. Probably functions indirectly by altering the affinity of the ribosome for aminoacyl-tRNA, thus increasing their reactivity as acceptors for peptidyl transferase.
  Evidence for the pathway: by sequence model
